The Animal Calmodulin-dependent E.R. Secretion Pathway (CSP) Family (TC 9.C.15)

Transporter Classification Database family. Class 9: Incompletely Characterized Transport Systems; subclass 9.C: Functionally characterized transporters lacking identified sequences.

Shao and Hegde (Shao and Hegde, 2011) have shown that both in vivo and in vitro, small secretory proteins can enter the ER posttranslationally via a transient cytosolic intermediate. This intermediate contained calmodulin selectively bound to the signal peptides of small secretory proteins. Calmodulin maintained the translocation competence of small-protein precursors, precluded their aggregation and degradation, and minimized their inappropriate interactions with other cytosolic polypeptide-binding proteins. Acute inhibition of calmodulin specifically impaired small-protein translocation in vitro and in cells. These findings establish a mammalian posttranslational pathway for small-protein secretion and identify an unexpected role for calmodulin in chaperoning these precursors safely through the cytosol (Shao and Hegde, 2011).It seems likely that the small secretory proteins maintained in a folding-competent configuration in the cytoplasm by calmodulin feed into the general secretory pathway (TC#3.A.5). However this needs to be established (Shao and Hegde, 2011).